A mathematical model

Compartments: environment (size 1) GO:0005576

Species
- A1: initial 0.1; CHEBI:56080. 3OC12HSL
- A2: initial 0.1; CHEBI:55474; KEGG C18049. 3OC6HSL
- C1: initial 20. predator cells (MG1655) (per 103 cells per microlitre)
- C2: initial 20. prey cells (Top10F) (per 103 cells per microlitre)
- IPTG: initial 5; CHEBI:61448; PubChem 656894. IPTG default 5 nM
- sink: initial 0; fixed
- source: initial 0; fixed

Reactions
1. predator growth: source => C1
   modifier: C2 (lowers the rate)
   rate = environment * kc1 * C1 * (1 - (C1 + C2) / Cm)
   GO:0008283
2. predator death (degradation): C1 => sink
   modifier: A2 (lowers the rate)
   rate = environment * (D + d1 * K1 / (K1 + A2^2)) * C1
   GO:0008219
3. prey growth: source => C2
   modifier: C1 (lowers the rate)
   rate = environment * kc2 * C2 * (1 - (C1 + C2) / Cm)
   GO:0008283
4. prey death (degradation): C2 => sink
   modifier: A1 (raises the rate)
   rate = environment * (D + d2 * A1^2 / (K2 + A1^2)) * C2
   GO:0008219
5. 3OC12HSL synthesis (composite process): source => A1
   modifier: C1 (raises the rate)
   rate = environment * kA1 * C1
   EC 2.3.1.184, GO:0009058
6. 3OC12HSL removal (degradation): A1 => sink
   rate = environment * (dAA1 + D) * A1
   GO:0009056
7. 3OC6HSL synthesis (composite process): source => A2
   modifier: C2 (raises the rate)
   rate = environment * kA2 * C2
   GO:0009058, EC 2.3.1.184
8. 3OC6HSL removal (degradation): A2 => sink
   rate = environment * (dAA2 + D) * A2
   GO:0009056

Rules and equations
- kA2 = 0.02 + 0.03 * IPTG^2 / (5^2 + IPTG^2)
- d1 = 0.5 + IPTG^2 / (5^2 + IPTG^2)

Parameters
Cm = 100; D = 0.1125; K1 = 10; K2 = 10; d2 = 0.3; dAA1 = 0.017; dAA2 = 0.11; kA1 = 0.1; kc1 = 0.8; kc2 = 0.4

This is balaggade1 (SBML model, repository ICB-DCM/solverstudy).